Pathway figure: Bipolar disorder: from genes to behavior pathways
Paper: Bipolar disorder: from genes to behavior pathways. Keri Martinowich, et al. J Clin Invest. 2009 Apr 1;119(4):726-736. PMC2662565, Figure 3
Possible Homo sapiens genes, matched automatically to the figure's text: MARCKS, BDNF, CTNNB1

Caption: (A) Lithium directly inhibits key enzymes including IPPase and IMPase that regulate inositol-1,4,5-triphosphate (IP3) recycling. IMPase–mediated catalysis represents the final step in the conversion of inositol monophosphate (IMP) to myoinositol. Thus, inhibiting IMPase can reduce myoinositol levels. The inositol depletion hypothesis proposes that IMPase inhibition interferes with PI synthesis. The PI signaling cascade starts with surface receptor activation, shown here as GPCR-mediated activation of PLC. Activated PLC catalyzes the hydrolysis of PI biphosphate (PIP2) to diacylglycerol (DAG) and IP3. DAG activates PKC, which, among many other functions, activates myristoylated, alanine-rich C-kinase substrate (MARCKS). The antimanic drugs lithium and VPA both decrease levels of phosphorylated and total MARCKS. Molecules in red depict enzymes, while molecules in blue depict second messengers. PI signaling modulates other second messenger proteins including the small GTPase, Ras, and phosphatidylinositol-4-phosphate (PIP4). (B) Overview of the Wnt and GSK3 signaling pathways. Both lithium and Wnt signaling can inhibit GSK3. In the Wnt signaling pathway, Wnt glycoproteins interact with the frizzled family of receptors to stimulate the dishevelled-mediated (not shown) inactivation of GSK3. Inhibition of GSK3 prevents β-catenin phosphorylation, which inhibits its degradation and allows it to act as a transcription factor. Wnt proteins have been implicated in the regulation of neuron morphology, neurotransmission, and synaptogenesis. GSK3 is also inhibited by AKT (also known as PKB), which is activated downstream of the tropomyosin receptor B (TrkB), whose ligand is BDNF. In addition to inhibiting β-catenin, GSK3 has numerous other targets including microtubule-associated proteins, tau, GSK, and rev-erb α. Adapted with permission from Neuropsychopharmacology ().
